MNXR167871: reaction in the MetaNetX namespace

Reaction: 2-aminopentanenitrile (MNXM146888) + H(+) (MNXM1) + 2 H2O (WATER) = L-2-aminopentanoate (MNXM4024) + NH4(+) (MNXM729302)
Mass and charge balanced.
Compounds:
- 2-aminopentanenitrile (MNXM146888; chebi:77400), C5H10N2, charge 0, SMILES CCCC(N)C#N
- H(+) (MNXM1; mnx:PROTON), H, charge 1, SMILES [H+]
- H2O (WATER; mnx:WATER), H2O, charge 0, SMILES [H]O[H]
- L-2-aminopentanoate (MNXM4024; chebi:58441), C5H11NO2, charge 0, SMILES CCC[C@H]([NH3+])C(=O)[O-]
- NH4(+) (MNXM729302; chebi:28938), H4N, charge 1, SMILES [H][N+]([H])([H])[H]

The same reaction in each source database:
- Rhea 40779: 2-aminopentanenitrile + 2 H2O + H(+) = L-2-aminopentanoate + NH4(+)
